The Stretch-activated Calcium Channel Auxiliary Protein, Mid1 (Mid1) Family (TC 8.A.41)

Transporter Classification Database family. Class 8: Accessory Factors Involved in Transport; subclass 8.A: Auxiliary transport proteins.

The Mid1 protein in Saccharomyces cerevisiae forms a complex with the Cch1 calcium channel (TC# 1.A.1.11.10) and the Ecm7 protein (TC# 1.H.1.4.6). The Mid1 protein appears to be essentially required for activity of Cch1 which is homologous to VIC family alpha subunits. Mid1 proteins always have an N-terminal TMS, sometimes have a C-terminal TMS, and have been reported to have as many as 4 TMSs. The Ecm7 protein is a homologue of claudins, some of which have been reported to have channel activity.